MIBiG BGC0002369: maduralactomycin A, maduralactomycin B, actinospirol A, actinospirol B and 4 more

Organism: Actinomadura rubteroloni (NCBI taxon 1926885)
Biosynthetic class: PKS
Locus: MTBP01000002.1, positions 91309-112794
Annotation: completeness unknown, quality questionable.

Compounds
maduralactomycin A: C18H13ClO7, 376.0350 Da; SMILES CC1=CC(O)=C2C(=O)OC3=C(O)C4=C(C(=O)O)C=CC=C4OC3C2=C1Cl; structure evidence: MS/MS [doi:10.1021/acs.orglett.0c00601]; Other (isotope labeling) [doi:10.1021/acs.orglett.0c00601]; database ids npatlas:NPA032288, pubchem:156582985
maduralactomycin B: C18H13BrO7, 419.9845 Da; SMILES CC1=CC(O)=C2C(=O)OC3=C(O)C4=C(C(=O)O)C=CC=C4O[C@H]3C2=C1Br; structure evidence: MS/MS [doi:10.1021/acs.orglett.0c00601]; Other (isotope labeling) [doi:10.1021/acs.orglett.0c00601]; database ids npatlas:NPA032289, pubchem:156582986
actinospirol A: C17H9ClO7, 360.0037 Da; SMILES CC1=CC(O)=C2C(=O)O[C@@]3(OC4=CC=CC(C(=O)O)=C4C3=O)C2=C1Cl; structure evidence: NMR [doi:10.1021/acs.orglett.0c00601]; X-ray crystallography [doi:10.1021/acs.orglett.0c00601]; Other (isotope labeling) [doi:10.1021/acs.orglett.0c00601]; database ids npatlas:NPA032290, pubchem:156582987
actinospirol B: C17H9BrO7, 403.9532 Da; SMILES CC1=CC(O)=C2C(=O)O[C@@]3(OC4=CC=CC(C(=O)O)=C4C3=O)C2=C1Br; structure evidence: Mass spectrometry [doi:10.1021/acs.orglett.0c00601]; database ids npatlas:NPA032291, pubchem:156582988
seongomycin: C23H21NO7S, 455.1039 Da; SMILES OC(C1=CC=CC(O)=C1C2=O)C3C2=C(SCC(C(O)=O)NC(C)=O)C4=C3C(O)=CC(C)=C4; structure evidence: Other (Heterologous expression ) [doi:10.1039/D3RA05931F]; Mass spectrometry [doi:10.1039/D3RA05931F]
homoseongomycin: C24H23NO7S, 469.1195 Da; SMILES OC(C1=CC=CC(O)=C1C2=O)C3C2=C(SCC(C(O)=O)NC(C)=O)C4=C3C(O)=CC(CC)=C4; structure evidence: Other (heterologous expression ) [doi:10.1039/D3RA05931F]; Mass spectrometry [doi:10.1039/D3RA05931F]
maduralactomycin A (revised structure): C18H11ClO7, 374.0190 Da; SMILES O=C(C1=C2C(Cl)=C(C)C=C1O)OC2C3=C(O)C4=C(C(O)=O)C=CC=C4O3; structure evidence: NMR [doi:10.1039/D3RA05931F]
maduralactomycin B (revised structure): C18H11BrO7, 417.9688 Da; SMILES O=C(C1=C2C(Br)=C(C)C=C1O)OC2C3=C(O)C4=C(C(O)=O)C=CC=C4O3; structure evidence: NMR [doi:10.1039/D3RA05931F]

Genes, in cluster order
BTM25_23770 (POM23755.1; 555 aa, - strand): N-methyltryptophan oxidase. predicted role: biosynthetic, additional; domains Trp_halogenase
acrR_1 (BTM25_23780, POM23756.1; 207 aa, + strand): HTH-type transcriptional regulator AcrR. predicted role: regulatory
BTM25_23790 (POM23757.1; 63 aa, - strand): hypothetical protein
BTM25_23800 (POM23758.1; 517 aa, + strand): Methylmalonyl-CoA carboxyltransferase 12S subunit. predicted role: biosynthetic, additional; EC 2.1.3.1
BTM25_23810 (POM23759.1; 57 aa, + strand): hypothetical protein
pcpB_3 (BTM25_23820, POM23760.1; 491 aa, + strand): Pentachlorophenol 4-monooxygenase. predicted role: biosynthetic, additional; EC 1.14.13.50
tcmI (BTM25_23830, POM23761.1; 107 aa, + strand): Tetracenomycin polyketide synthesis protein TcmI. predicted role: biosynthetic, additional
BTM25_23840 (POM23762.1; 415 aa, + strand): Actinorhodin polyketide putative beta-ketoacyl synthase 1. predicted role: biosynthetic; domain order PKS_KS(Iterative-KS); EC 2.3.1.-
BTM25_23850 (POM23763.1; 407 aa, + strand): Actinorhodin polyketide putative beta-ketoacyl synthase 2. predicted role: biosynthetic; domain order PKS_KS(Iterative-KS); EC 2.3.1.-
BTM25_23860 (POM23764.1; 87 aa, + strand): Actinorhodin polyketide synthase acyl carrier protein. predicted role: biosynthetic, additional; domain order ACP
actIII (BTM25_23870, POM23765.1; 260 aa, + strand): putative ketoacyl reductase. predicted role: biosynthetic, additional; domain order PKS_KR; EC 1.3.1.-
BTM25_23880 (POM23766.1; 312 aa, + strand): putative polyketide cyclase. predicted role: biosynthetic, additional; domain order Polyketide_cyc2 - Polyketide_cyc2
pcpB_4 (BTM25_23890, POM23767.1; 378 aa, + strand): Pentachlorophenol 4-monooxygenase. predicted role: biosynthetic, additional; EC 1.14.13.50
nhaS3_1 (BTM25_23900, POM23768.1; 431 aa, + strand): High-affinity Na(+)/H(+) antiporter NhaS3. predicted role: transport
ntaB (BTM25_23910, POM23769.1; 176 aa, + strand): FMN reductase (NADH) NtaB. predicted role: biosynthetic, additional; EC 1.5.1.42
accC_1 (BTM25_23920, POM23770.1; 590 aa, + strand): Biotin carboxylase. predicted role: biosynthetic, additional; domains ATP-grasp; EC 6.3.4.14
efpA_3 (BTM25_23930, POM23771.1; 494 aa, + strand): putative MFS-type transporter EfpA. predicted role: transport
BTM25_23940 (POM23772.1; 132 aa, + strand): Pyridoxamine 5'-phosphate oxidase
BTM25_23950 (POM23773.1; 152 aa, - strand): hypothetical protein
pcpB_5 (BTM25_23960, POM23774.1; 505 aa, + strand): Pentachlorophenol 4-monooxygenase. predicted role: biosynthetic, additional; EC 1.14.13.50
BTM25_23970 (POM23775.1; 236 aa, + strand): Antibiotic biosynthesis monooxygenase
srrA (BTM25_23980, POM23776.1; 231 aa, + strand): Transcriptional regulatory protein SrrA. predicted role: regulatory

References: PMID 28463423, doi:10.1021/acs.orglett.0c00601, doi:10.1039/D3RA05931F